Briciclib (USAN/INN)
KEGG drug D10614

[Properties]
* Formula: C19H23O10PS
* Exact mass: 474.0750
* Mol weight: 474.42

[Efficacy]
* Antineoplastic

[Targets]
* EIF4E

[Classification]
* Target-based classification of drugs > Not elsewhere classified > Genetic information processing > Translation factor > EIF4E

[Comment]
* Briciclib binds to eIF4E, blocking cap-dependent translation of cyclin D1 and other cancer proteins (c-MYC, VEGF), leading to tumor cell death.
* Chemical structure group: DG01851

[Cross-references]
* CAS: 865783-99-9
* PubChem: 254741575
